Possible Homo sapiens genes, matched automatically to the figure's text: FADD, BAX, BAD

Caption: . Schematic diagram for the cellular mechanism of neurotoxicity of local anesthetics. The intrinsic caspase pathway, PI3K pathway, and MAPK pathway are reliable signaling pathways in the neurotoxicity of local anesthetics. Fas-associated protein with death domain (FADD); death-inducing signaling complex (DISC); phosphoinositide-3-kinase (PI3K); mitogen-activated protein kinase (MAPK).
Paper: Neurotoxicity of local anesthetics in dentistry. Eun-Jung Kim, et al. J Dent Anesth Pain Med. 2020 Apr;20(2):55-61. PMC7193059, F1
Pathway figure: Neurotoxicity of local anesthetics in dentistry
